Reaction: a pseudouridine32 in tRNA = a uridine32 in tRNA
Mass and charge balanced.

The same reaction in each source database:
- MetaCyc: a uridine32 in tRNA => a pseudouridine32 in tRNA
- ModelSEED: Uridine32-in-tRNA = tRNA-pseudouridine32

Names: tRNA pseudouridine(32) synthase
EC numbers: 5.4.99.28 (tRNA pseudouridine(32) synthase)
Source identifiers: MetaCyc RXN-11842, ModelSEED rxn46946
MetaNetX MNXR117189
